Increase, Hyperplasia (terminal bronchiolar cells) leads to Increase, Adenomas/carcinomas (bronchioloalveolar)
Key event relationship 728, AOP-Wiki
Upstream event: Increase, Hyperplasia (terminal bronchiolar cells)
Downstream event: Increase, Adenomas/carcinomas (bronchioloalveolar)

Part of:
- Cytotoxicity leading to bronchioloalveolar adenomas and carcinomas (in mouse) (AOP 109)